Organism: Pseudomonas aeruginosa PAO1
Location: Cytoplasmic Membrane
General function: protein secretion by the type II secretion system

Gene Ontology:
Component: type II protein secretion system complex
Process: protein secretion by the type II secretion system

Protein: secretion protein XcpP (xcpP, PA3104)